Reaction catalysed:
- N(6),N(6)-dimethyl-L-lysyl(4)-[histone H3] + 2 A + 2 H2O = L-lysyl(4)-[histone H3] + 2 formaldehyde + 2 AH2
Rhea reactions: N(6),N(6)-dimethyl-L-lysyl(4)-[histone H3] + 2 A + 2 H2O = L-lysyl(4)-[histone H3] + 2 formaldehyde + 2 AH2 (RHEA:60244)
Cofactors recorded on its proteins: FAD (9), Zn(2+) (2)

Swiss-Prot proteins (9 in 5 organisms):
- Caenorhabditis elegans: spr-5 (Q9XWP6), amx-1 (Q21988)
- Homo sapiens (Human): KDM1A (O60341), KDM1B (Q8NB78)
- Mus musculus (Mouse): Kdm1a (Q6ZQ88), Kdm1b (Q8CIG3)
- Rattus norvegicus (Rat): Kdm1a (A0A8I6G2K8)
- Schizosaccharomyces pombe (strain 972 / ATCC 24843) (Fission yeast): lsd1 (Q9Y802), lsd2 (Q10135)

This is EC 1.14.99.66, [histone-H3]-N(6),N(6)-dimethyl-L-lysine(4) FAD-dependent demethylase.
Other names: lysine-specific histone demethylase 1
Class: Oxidoreductases (EC 1.-.-.-) > Acting on paired donors, with incorporation or reduction of molecular oxygen. The oxygen incorporated need not be derived from O2 (EC 1.14.-.-) > Miscellaneous (EC 1.14.99.-)
Comments:
- The enzyme specifically removes methyl groups from mono- and dimethylated lysine(4) of histone 3.
- During the reaction the substrate is oxidized by the FAD cofactor of the enzyme to generate the corresponding imine, which is subsequently hydrolyzed in the form of formaldehyde.
- The enzyme is similar to flavin amine oxidases, and differs from all other known histone lysine demethylases, which are iron(II)- and 2-oxoglutarate-dependent dioxygenases.
- The physiological electron acceptor is not known with certainty. In vitro the enzyme can use oxygen, which is reduced to hydrogen peroxide, but generation of hydrogen peroxide in the chromatin environment is unlikely as it will result in oxidative damage of DNA.
